Caption: Integrated analysis between 13 types of flavonoids and four genes in the flavonoid biosynthesis pathway. (a) Summary of flavonoid biosynthesis pathway. Heatmaps show the abundance of 13 types flavonoids and four genes of flavonoid biosynthesis during Fusarium oxysporum f. sp. fordiis infection. Epigallocatechin, catechin and (−)‐epicatechin are marked with blue font. The two ANR genes are marked with red font. (b) Correlation analysis between 13 types of flavonoids and two ANR genes in the flavonoid biosynthesis pathway. *p < 0.05, **p < 0.01, ***p < 0.001. (c) The reverse transcription‐quantitative PCR validation of the ANR (A008279) response to infection in Vernicia montana (M) and Vernicia fordii (F). M0 and F0, 0 days post‐inoculation (dpi); M1 and F1, 2 dpi; M2 and F2, 5 dpi; M3 and F3, 9 dpi
Paper: Overexpression of Anthocyanidin Reductase Increases Flavonoids Content to Combat Fusarium Wilt in the Root Xylem of Vernicia montana
. Jia Wang, et al. Mol Plant Pathol. 2026 Jan;27(1). PMC12789190, F5
Pathway figure: Integrated analysis between 13 types of flavonoids and four genes in the flavonoid biosynthesis pathway
